Drug: Rufloxacin (INN)
KEGG drug D02474

Properties:
* Formula: C17H18FN3O3S
* Exact mass: 363.1053
* Mol weight: 363.41

Efficacy:
* Antibacterial, Nucleic acid biosynthesis inhibitor

Targets:
* DNA gyrase
* topoisomerase IV

Class:
* Antibacterial
* DG01550  Quinolone
* DG01549  Fluoroquinolone

Classification:
* Anatomical Therapeutic Chemical (ATC) classification > J ANTIINFECTIVES FOR SYSTEMIC USE > J01 ANTIBACTERIALS FOR SYSTEMIC USE > J01M QUINOLONE ANTIBACTERIALS > J01MA Fluoroquinolones > J01MA10 Rufloxacin
* Drug groups > Antibacterial > DG01550  Quinolone > DG01549  Fluoroquinolone > DG00622  Rufloxacin
* Antimicrobials > Antibacterials > Nucleic acid synthesis inhibitor > Fluoroquinolone

Comment:
* Same as: C11240
* ATC code: J01MA10
* Chemical structure group: DG00622

Cross-references:
* CAS: 101363-10-4
* PubChem: 7849529
* ChEBI: 8909
* LigandBox: D02474
